Pathway figure: Indole alkaloid biosynthetic pathway genes found in P
Paper: Sequencing, De novo Assembly, Functional Annotation and Analysis of Phyllanthus amarus Leaf Transcriptome Using the Illumina Platform. Aparupa Bose Mazumdar, et al. Front Plant Sci. 2015;6:1199. PMC4729934, F9
Candidate Homo sapiens genes, from OCR of the figure and alias matching: MAT1A

Caption: Indole alkaloid biosynthetic pathway genes found in P. amarus leaf transcriptome are depicted by the different colored ECs (one color for each EC).
